chorismate biosynthesis I

Organisms with evidence: Arabidopsis thaliana col Inferred from experiment [Tzin12], Bacillus subtilis, Escherichia coli K-12 substr. MG1655, Haemophilus influenzae Rd KW20, Petunia x hybrida, Saccharomyces cerevisiae, Salmonella enterica enterica serovar Typhimurium, Toxoplasma gondii
Source: MetaCyc
The source copy stores no step order; order and directions below are inferred from shared metabolites.

Identifier: ARO-PWY
Synonyms: aromatic amino acid biosynthesis; shikimate pathway
Pathway class: Chorismate Biosynthesis
Part of: superpathway of aromatic amino acid biosynthesis; superpathway of L-phenylalanine biosynthesis; superpathway of L-tryptophan biosynthesis; superpathway of L-tyrosine biosynthesis
Sub-pathways: chorismate biosynthesis from 3-dehydroquinate; 3-dehydroquinate biosynthesis I
Linked pathways: D-erythrose 4-phosphate -> pentose phosphate pathway (non-oxidative branch) I
Expected taxonomic range: Euglenozoa; Chlorophyta; Rhodophyta; Nephridiophagidae; Basidiomycota; Bacillariophyta; Oomycetes; Ascomycota; Apicomplexa; Viridiplantae; Bacteria
References: PMID 2279393, 14711585, 2824247, 17348836, 2825635, 4200844, 16963634, 22296303

Summary:
Chorismate is an important intermediate that leads to the biosyntrhesis of several essential metabolites, including the aromatic amino acids L-phenylalanine, L-tyrosine and L-tryptophan, vitamins E and K, ubiquinone and certain siderophores [PMID 4200844, 2279393].

In this pathway, which is often referred to as the shikimate pathway, chorismate is synthesized from the central metabolite D-erythrose 4-phosphate. The pathway is found in prokaryotes (mostly bacteria) and several eukaryotes, including ascomycete fungi, apicomplexans, plants and algae [PMID 16963634]. The presence of the pathway in many parasites and pathogens, but not in metazoa, makes it a prime drug target [PMID 17348836]. The broad-spectrum systemic herbicide glyphosate, which is used to kill weeds (known best under the tradename Roundup) is an inhibitor of the enzyme 5-enolpyruvylshikimate-3-phosphate synthase (EC 2.5.1.19), which catalyzes a reaction in the pathway (the condensation of shikimate 3-phosphate and phosphoenolpyruvate to form 5-enolpyruvyl-shikimate 3-phosphate).

The organization and structure of the shikimate pathway enzymes varies between taxonomic groups [PMID 2824247], with a differential distribution of fused genes. In most prokaryotes the seven shikimate pathway enzymes are encoded as separate polypeptides. The plant enzymes (which are nucleus encoded, but assumed to function within the plastid) are also encoded as separate polypeptides, with the exception of AroD and AroE that have fused to a single bifunctional polypeptide. In contrast, all fungi, as well as the apicomplexan Toxoplasma gondii, possess a pentafunctional supergene which includes conserved domains homologous to the genes (in fusion order) AroB, AroA, AroL/K, AroD, and AroE [PMID 2825635, 14711585].

In Escherichia coli, the first reaction in the pathway is catalyzed by three separate enzymes, each of which is subject to feedback inhibition by one of the three amino acids that are synthesized from chorismate - L-phenylalanine, L-tyrosine and L-tryptophan. The enzyme subject to regulation by tryptophan (encoded by aroH) cannot be inhibited more than 60 percent, ensuring that sufficient enzymatic activity is present to permit synthesis of the other four metabolites synthesized from chorismate even in the presence of all three amino acids [Pittard04].

Reactions in order:
1. phosphoenolpyruvate + D-erythrose 4-phosphate + H2O <=> 3-deoxy-D-arabino-heptulosonate 7-phosphate + phosphate (EC 2.5.1.54; DAHPSYN-RXN)
   enzyme: 3-deoxy-7-phosphoheptulonate synthase [Escherichia coli], encoded by aroG (b0754); cofactors: Fe2+; inhibited by 2-phospho-D-glycerate (competitive), L-alanine, 3-methylphosphoenolpyruvate (competitive), L-dihydrophenylalanine, L-phenylalanine (allosteric), 2,3-diphospho-D-glycerate (competitive), β-2-thienyl-D,L-Alanine, 3-propylphosphoenolpyruvate (competitive); located in cytosol
   enzyme: 3-deoxy-7-phosphoheptulonate synthase [Escherichia coli], encoded by aroH (b1704); activated by Fe2+; inhibited by L-tryptophan; located in cytosol
   enzyme: DAHP synthase, gene not recorded (protein AroA); activated by Co2+, Cd2+; inhibited by prephenate (allosteric), 3-bromopyruvate, Cu2+, p-hydroxymercuribenzoate, chorismate (allosteric)
   enzyme: 3-deoxy-7-phosphoheptulonate synthase [Escherichia coli], encoded by aroF (b2601); inhibited by phosphate (noncompetitive), L-tyrosine (competitive), 3-deoxy-D-arabino-heptulosonate 7-phosphate; located in cytosol
   enzyme: 3-deoxy-7-phosphoheptulonate synthase [Bacillus subtilis], encoded by aroA
2. 3-deoxy-D-arabino-heptulosonate 7-phosphate => 3-dehydroquinate + phosphate (EC 4.2.3.4; 3-DEHYDROQUINATE-SYNTHASE-RXN)
   enzyme: 3-dehydroquinate synthase [Escherichia coli], encoded by aroB (b3389); cofactors: Zn2+, NAD+, Co2+; inhibited by α-(2,6-anhydro-3-deoxy-D-arabino-heptulopyranosid)onate 7-phosphonate (competitive), 2-O-methyl cyclic 3-deoxy-D-arabino-heptulosonate 7-phosphate, β-(2,6-anhydro-3-deoxy-D-arabino-heptulopyranosid)onate 7-phosphate (competitive), a oxygen substituted quinate, 3-deoxy-D-arabino-heptulosonate 7-phosphate (competitive), α-(2,6-anhydro-3-deoxy-D-arabino-heptulopyranosid)onate 7-phosphate (competitive), NAD+; located in cytosol
   enzyme: 3-dehydroquinate synthase [Saccharomyces cerevisiae], encoded by ARO1 (YDR127W); located in cytosol
   enzyme: 3-dehydroquinate synthase, gene not recorded; cofactors: Mn2+, NAD+; inhibited by NADH, Cd2+, Cu2+
   enzyme: 3-dehydroquinate synthase [Bacillus subtilis], encoded by aroB; located in cytosol
3. 3-dehydroquinate <=> H2O + 3-dehydroshikimate (EC 4.2.1.10; 3-DEHYDROQUINATE-DEHYDRATASE-RXN)
   enzyme: dehydroquinate dehydratase [Gluconobacter oxydans], encoded by GOX0437 (Q5FTS6)
   enzyme: 3-dehydroquinate dehydratase [Methanococcus maripaludis], encoded by aroD (MMP1394)
   enzyme: 3-dehydroquinate dehydratase [Saccharomyces cerevisiae], encoded by ARO1 (YDR127W); located in cytosol
   enzyme: dehydroquinate dehydratase [Acinetobacter sp. ADP1], encoded by quiB (ACIAD1713)
   enzyme: dehydroquinate dehydratase [Arabidopsis thaliana], encoded by AT3G06350 (At3g06350); located in chloroplast, chloroplast stroma
   enzyme: 3-dehydroquinate dehydratase [Amycolatopsis methanolica], encoded by aroQ (P46380)
   enzyme: 3-dehydroquinate dehydratase, gene not recorded (protein AroC)
   enzyme: 3-dehydroquinate dehydratase [Corynebacterium glutamicum], encoded by qsuC (cgR_0494)
   enzyme: 3-dehydroquinate dehydratase [Escherichia coli], encoded by aroD (b1693); inhibited by succinate (competitive), diethylpyrocarbonate, acetate (competitive), sodium tetrahydridoborate, chloride (competitive), 3-dehydroquinate; located in cytosol
   enzyme: 3-dehydroquinate dehydratase [Bacillus subtilis], encoded by aroC
4. H+ + 3-dehydroshikimate + NADPH => shikimate + NADP+ (EC 1.1.1.25; SHIKIMATE-5-DEHYDROGENASE-RXN)
   enzyme: shikimate dehydrogenase [Escherichia coli], encoded by aroE (b3281); inhibited by shikimate (mixed); located in cytosol
   enzyme: shikimate dehydrogenase [Arabidopsis thaliana], encoded by AT3G06350 (At3g06350); located in chloroplast, chloroplast stroma
   enzyme: shikimate dehydrogenase [Methanocaldococcus jannaschii], encoded by aroE (MJ1084); cofactors: Zn2+
   enzyme: shikimate dehydrogenase [Saccharomyces cerevisiae], encoded by ARO1 (YDR127W); located in cytosol
   enzyme: shikimate dehydrogenase [Bacillus subtilis], encoded by aroD
5. shikimate + ATP => H+ + shikimate 3-phosphate + ADP (EC 2.7.1.71; SHIKIMATE-KINASE-RXN)
   enzyme: shikimate kinase, gene not recorded; cofactors: Mg2+; inhibited by shikimate 3-phosphate, ADP, prephenate (allosteric), chorismate (allosteric), EDTA, p-hydroxymercuribenzoate
   enzyme: shikimate kinase [Arabidopsis thaliana], encoded by SK2 (At4g39540), SK1 (At2g21940); cofactors: Mg2+
   enzyme: shikimate kinase [Methanocaldococcus jannaschii], encoded by aroK (MJ1440)
   enzyme: shikimate kinase [Escherichia coli], encoded by aroL (b0388); cofactors: Mg2+; located in cytosol
   enzyme: shikimate kinase [Escherichia coli], encoded by aroK (b3390); located in cytosol
   enzyme: shikimate kinase [Saccharomyces cerevisiae], encoded by ARO1 (YDR127W); located in cytosol
   enzyme: shikimate kinase [Bacillus subtilis], encoded by aroI
6. shikimate 3-phosphate + phosphoenolpyruvate <=> 5-enolpyruvoyl-shikimate 3-phosphate + phosphate (EC 2.5.1.19; 2.5.1.19-RXN)
   enzyme: 5-enolpyruvoylshikimate-3-phosphate synthase, gene not recorded; activated by Na+, K+, Rb+, ammonium, Li+, Cs+; inhibited by glyphosate (competitive)
   enzyme: 3-phosphoshikimate 1-carboxyvinyltransferase [Saccharomyces cerevisiae], encoded by ARO1 (YDR127W); located in cytosol
   enzyme: 3-phosphoshikimate 1-carboxyvinyltransferase [Escherichia coli], encoded by aroA (b0908); activated by phosphoenolpyruvate; inhibited by pyridoxal 5'-phosphate, pyruvate, glyphosate (competitive), 5-enolpyruvoyl-shikimate 3-phosphate, 3-bromopyruvate; located in cytosol
   enzyme: 3-phosphoshikimate 1-carboxyvinyltransferase [Bacillus subtilis], encoded by aroE
7. 5-enolpyruvoyl-shikimate 3-phosphate => phosphate + chorismate (EC 4.2.3.5; CHORISMATE-SYNTHASE-RXN)
   enzyme: chorismate synthase, gene not recorded; cofactors: a reduced flavin
   enzyme: chorismate synthase [Escherichia coli], encoded by aroC (b2329); cofactors: FMNH2; inhibited by (6S)-6-fluoro-5-enolpyruvoylshikimate 3-phosphate (competitive), (6R)-6-fluoro-5-enolpyruvoylshikimate 3-phosphate (competitive); located in cytosol
   enzyme: chorismate synthase [Bacillus subtilis], encoded by aroF

Genes (19): aroG, aroH, aroF, aroA, aroB, ARO1, GOX0437, aroD, quiB, AT3G06350, aroQ, qsuC, aroC, aroE, SK2, aroK, aroL, SK1, aroI
